Biosynthesis/ acquisition of nucleotides/ other

Organism: Bacillus subtilis 168
Source: SubtiWiki functional category

Genes and their functions:
- nrdE (BSU_17380): synthesis of deoxyribonucleoside triphosphates
   product: ribonucleoside-diphosphate reductase (alpha subunit)
   EC: 1.17.4.1
   reaction: [thioredoxin]-disulfide + 2'-deoxyribonucleoside 5'-diphosphate + H2O => [thioredoxin]-dithiol + ribonucleoside 5'-diphosphate (according to UniProt); required for stationary-phase mutagenesis [PMID 27920297]
   effectors: ATP stimulates CDP and UDP reduction [PMID 29712847, 24401092]; dATP at concentrations up to ~10 M stimulate CDP and UDP reduction, while higher concentrations inhibit this activity, inhibition by dATP is enhanced by binding of dAMP to the N-terminal domain of nrdE [PMID 31201319, 29712847, 24401092]; TTP stimulates GDP reduction [PMID 29712847]; dGTP stimulates ADP reduction [PMID 29712847]
   kinetics: Steady-state kinetics [PMID 29712847]
   essential: yes
- nrdEB (BSU_20060): unknown
   reaction: [thioredoxin]-disulfide + 2'-deoxyribonucleoside 5'-diphosphate + H2O => [thioredoxin]-dithiol + ribonucleoside 5'-diphosphate (according to UniProt)
- nrdF (BSU_17390): synthesis of deoxyribonucleoside triphosphates
   product: ribonucleoside-diphosphate reductase (beta subunit)
   EC: 1.17.4.1
   reaction: [thioredoxin]-disulfide + 2'-deoxyribonucleoside 5'-diphosphate + H2O => [thioredoxin]-dithiol + ribonucleoside 5'-diphosphate (according to UniProt); required for stationary-phase mutagenesis [PMID 27920297]
   cofactors: dimanganic-tyrosyl radical (MnIII2-Y•) cofactor [PMID 24401092]
   effectors: dATP at concentrations up to ~10 M stimulate CDP and UDP reduction, while higher concentrations inhibit this activity, inhibition by dATP is enhanced by binding of dAMP to the N-terminal domain of nrdE [PMID 31201319, 29712847, 24401092]
   essential: yes
- nrdI (BSU_17370): synthesis of deoxyribonucleoside triphosphates
   product: ribonucleoside-diphosphate reductase
   reaction: Provides oxidant (O2-) for assembly of dimanganic-tyrosyl radical (MnIII2-Y) cofactor in nrdF. [PMID 23402532]
   cofactors: FMN [PMID 21561096]
   essential: yes
- rnr (BSU_33610): nonspecific degradation of rRNA
   product: exoribonuclease RNase R (EC 3.1.-.-)
   reaction: 3'-5'-exoribonuclease; Exonucleolytic cleavage in the 3'- to 5'-direction to yield nucleoside 5'-phosphates (according to UniProt)
- yhcR (BSU_09190): utilization of nucleic acids in biofilms
   product: extracellular non-specific nuclease, DNase
   reaction: degradation of extracellular DNA in biofilms to obtain phosphate ions [PMID 39375363]
   cofactors: Ca(2+) [PMID 39375363]
   localization: extracellular (signal peptide) [PMID 18957862], attached to the cell wall by sorties yhcR [PMID 21800427]

Parent categories: Metabolism > Nucleotide metabolism > Biosynthesis/ acquisition of nucleotides
